# Vangl2
Organism: Mus musculus
Protein name: Vang-like protein 2

Ligands in cell-cell communication lists:
1. Wnt5a (Protein Wnt-5a): listed by ConnectomeDB2025, LIANA mouse consensus; PMID 21316585